Pathway figure: The DA-induced ascorbate release signaling pathway in the retina
Paper: Dopamine-Induced Ascorbate Release From Retinal Neurons Involves Glutamate Release, Activation of AMPA/Kainate Receptors and Downstream Signaling Pathways. Camila Cabral Portugal, et al. Front Neurosci. 2019;13:453. PMC6521073, FIGURE 7

Caption: Schematic representation of the DA-induced ascorbate release signaling pathway in the retina. DA, by interacting with the D1R/cAMP/EPAC2 () induces glutamate release by the EAAT reversion. At the extracellular milieu, glutamate interacts with AMPA/Kainate receptors that, in its turn, activates the MAP Kinases and the PI3K/AKT signaling pathways (, ; ). These signaling pathways, somehow, induces the SVCT2 reversion necessary to induce ascorbate release in the retina (; ).
